Reaction: S-Aminomethyldihydrolipoylprotein (gcvH) + (6S)-5,6,7,8-tetrahydrofolate = Dihydrolipolprotein (gcvH) + (6R)-5,10-methylene-5,6,7,8-tetrahydrofolate + NH4(+)
Not balanced or not checked.
Compounds:
- S-Aminomethyldihydrolipoylprotein (gcvH) (MNXM1093006; biggM:gcvHalip)
- (6S)-5,6,7,8-tetrahydrofolate (MNXM1103936; chebi:57453), C19H21N7O6, charge -2, SMILES NC1=NC2=C(N[C@@H](CNC3=CC=C(C(=O)N[C@@H](CCC(=O)[O-])C(=O)[O-])C=C3)CN2)C(=O)N1
- Dihydrolipolprotein (gcvH) (MNXM1093007; biggM:gcvHdhlip)
- (6R)-5,10-methylene-5,6,7,8-tetrahydrofolate (MNXM1102150; chebi:15636), C20H21N7O6, charge -2, SMILES NC1=NC2=C(C(=O)N1)N1CN(C3=CC=C(C(=O)N[C@@H](CCC(=O)[O-])C(=O)[O-])C=C3)C[C@H]1CN2
- NH4(+) (MNXM729302; chebi:28938), H4N, charge 1, SMILES [H][N+]([H])([H])[H]

The same reaction in each source database:
- BiGG: 5,10-Methylenetetrahydrofolate + Ammonium + Dihydrolipolprotein (gcvH) = 5,6,7,8-Tetrahydrofolate + S-Aminomethyldihydrolipoylprotein (gcvH)

Names: Glycine cleavage complex

Source identifiers: BiGG GCCb_1
MetaNetX MNXR157527
